Relations of Homo sapiens ZNRF2P1 in Comparative Toxicogenomics Database, through Pathway Commons

ZNRF2P1 is affected by Lactic Acid [PMID 30851411]; aflatoxin B1 [PMID 27153756]; aristolochic acid A [PMID 33212167]; butanal [PMID 26079696]; cisplatin [PMID 27392435]; crocidolite asbestos [PMID 29523930]; cytarabine [PMID 21198554]; pentanal [PMID 26079696]; silicon dioxide [PMID 25895662]; triclosan [PMID 30510588]; valproic acid [PMID 29154799].